Target: GOLGA6L4
Organism: Homo sapiens
Identifier: A6NEF3
Protein name: Golgin subfamily A member 6-like protein 4

Regulation collected from pathway and interaction resources:
FOXP3 (Forkhead box protein P3) regulates transcription of GOLGA6L4 [HTRIdb; PMID 20554955]